RHEA:68048: protein-L-isoaspartate(D-aspartate) O-methyltransferase

Enzyme classification: EC 2.1.1.77, protein-L-isoaspartate(D-aspartate) O-methyltransferase
Equation: [protein]-D-aspartate + S-adenosyl-L-methionine = [protein]-D-aspartate methyl ester + S-adenosyl-L-homocysteine
Participants:
- [protein]-D-aspartate: GENERIC:17418; reactive part D-aspartate residue (CHEBI:29962)
- S-adenosyl-L-methionine [S-adenosyl-L-methionine zwitterion]: CHEBI:59789; formula C15H23N6O5S, charge 1; SMILES C[S+](CC[C@H]([NH3+])C(=O)[O-])C[C@H]1O[C@@H](n2cnc3c(N)ncnc32)[C@H](O)[C@@H]1O
- [protein]-D-aspartate methyl ester: GENERIC:17419; reactive part D-aspartate methyl ester residue (CHEBI:176590)
- S-adenosyl-L-homocysteine [S-adenosyl-L-homocysteine zwitterion]: CHEBI:57856; formula C14H20N6O5S, charge 0; SMILES Nc1ncnc2c1ncn2[C@@H]1O[C@H](CSCC[C@H]([NH3+])C(=O)[O-])[C@@H](O)[C@H]1O
Reaction SMILES (left to right): *N[C@H](CC(=O)[O-])C(*)=O.C[S+](CC[C@H]([NH3+])C(=O)[O-])C[C@H]1O[C@@H](N2C=NC3=C2N=CN=C3N)[C@H](O)[C@@H]1O>>*N[C@H](CC(=O)OC)C(*)=O.NC1=NC=NC2=C1N=CN2[C@@H]1O[C@H](CSCC[C@H]([NH3+])C(=O)[O-])[C@@H](O)[C@H]1O
Status: approved, chemically balanced.

Literature: PMID:6595658, PMID:2684970, PMID:8198620
